A biochemical reaction

## Equation
2 ATP + Ammonia + CO2 + H2O <=> 2 ADP + Orthophosphate + Carbamoyl phosphate

## Compounds
H2O (C00001, H2O)
ATP (C00002, C10H16N5O13P3)
ADP (C00008, C10H15N5O10P2)
Orthophosphate (C00009, H3PO4)
CO2 (C00011, CO2)
Ammonia (C00014, NH3)
Carbamoyl phosphate (C00169, CH4NO5P)

## Substrate-product pairs
ATP / ADP (RC00002)
Ammonia / Carbamoyl phosphate (RC02804)

## Pathways
Arginine biosynthesis (map00220)
Alanine, aspartate and glutamate metabolism (map00250)
Nitrogen metabolism (map00910)
Metabolic pathways (map01100)
Microbial metabolism in diverse environments (map01120)
Carbon metabolism (map01200)
Biosynthesis of amino acids (map01230)

## Modules
Urea cycle (M00029)

The reaction described above: carbon-dioxide:ammonia ligase (ADP-forming,carbamate-phosphorylating)
KEGG reaction R00149

## Enzymes
carbamoyl-phosphate synthase (ammonia) (EC 6.3.4.16)

## Orthologs
carbamoyl-phosphate synthase (ammonia) (CPS1, K01948): human CPS1

## Cross-references
RHEA: 10627
